# Fructose-bisphosphate aldolase (UniProt Q8NHT3, HMDBP10659)

Organism: Homo sapiens
Type: enzyme
General function: Involved in fructose-bisphosphate aldolase activity
Specific function: D-fructose 1,6-bisphosphate = glycerone phosphate + D-glyceraldehyde 3-phosphate
Domains: Glycolytic (PF00274)

## Associated metabolites
Fructose 1,6-bisphosphate

## Gene Ontology
Function: aldehyde-lyase activity; fructose-bisphosphate aldolase activity; catalytic activity; lyase activity; carbon-carbon lyase activity
Process: metabolic process; alcohol metabolic process; glycolysis; glucose catabolic process; small molecule metabolic process; glucose metabolic process; hexose metabolic process; monosaccharide metabolic process

## References
PMID 15489334